MNXR170428: reaction in the MetaNetX namespace

Reaction: (3R)-hydroxy-5-methylhexanoyl-[ACP] (MNXM1090828) + NADP(+) (MNXM5) = 5-methyl-3-oxohexanoyl-[ACP] (MNXM1091342) + NADPH (MNXM738702)
Not balanced or not checked.
Compounds:
- (3R)-hydroxy-5-methylhexanoyl-[ACP] (MNXM1090828; rheaG:14095)
- NADP(+) (MNXM5; chebi:58349), C21H25N7O17P3, charge -3, SMILES NC(=O)C1=CC=C[N+]([C@@H]2O[C@H](COP(=O)([O-])OP(=O)([O-])OC[C@H]3O[C@@H](N4C=NC5=C4N=CN=C5N)[C@H](OP(=O)([O-])[O-])[C@@H]3O)[C@@H](O)[C@H]2O)=C1
- 5-methyl-3-oxohexanoyl-[ACP] (MNXM1091342; rheaG:9941)
- NADPH (MNXM738702; chebi:57783), C21H26N7O17P3, charge -4, SMILES NC(=O)C1=CN([C@@H]2O[C@H](COP(=O)([O-])OP(=O)([O-])OC[C@H]3O[C@@H](N4C=NC5=C4N=CN=C5N)[C@H](OP(=O)([O-])[O-])[C@@H]3O)[C@@H](O)[C@H]2O)C=CC1

The same reaction in each source database:
- Rhea 55116: 5-methyl-3-oxohexanoyl-[ACP] + NADPH + H(+) = (3R)-hydroxy-5-methylhexanoyl-[ACP] + NADP(+)
